Pathway figure: IL17RA mutation and downstream signaling pathway
Paper: Deciphering the role of IL17RA in psoriasis and chronic mucocutaneous candidiasis: shared pathways and distinct manifestations. Ayat Kadhi, et al. Front Immunol. 2024;15(NA). PMC11796622, F5
Possible Homo sapiens genes, matched automatically to the figure's text: IL17RC, EBP, TRAF6

Caption: Schematic diagram of the IL17RA mutation and downstream signaling pathway. The mutation is highlighted with red star within the SEFIR domain of IL17RA
